Reaction: malonyl-CoA + anthraniloyl-CoA + H(+) = CO2 + 4-hydroxy-2(1H)-quinolone + 2 CoA
Mass and charge balanced.
Compounds:
- malonyl-CoA (MNXM1106093; chebi:57384), C24H33N7O19P3S, charge -5, SMILES CC(C)(COP(=O)([O-])OP(=O)([O-])OC[C@H]1O[C@@H](N2C=NC3=C2N=CN=C3N)[C@H](O)[C@@H]1OP(=O)([O-])[O-])[C@@H](O)C(=O)NCCC(=O)NCCSC(=O)CC(=O)[O-]
- anthraniloyl-CoA (MNXM1182; chebi:57331), C28H37N8O17P3S, charge -4, SMILES CC(C)(COP(=O)([O-])OP(=O)([O-])OC[C@H]1O[C@@H](N2C=NC3=C2N=CN=C3N)[C@H](O)[C@@H]1OP(=O)([O-])[O-])[C@@H](O)C(=O)NCCC(=O)NCCSC(=O)C1=CC=CC=C1N
- H(+) (MNXM1; mnx:PROTON), H, charge 1, SMILES [H+]
- CO2 (MNXM13; chebi:16526), CO2, charge 0, SMILES O=C=O
- 4-hydroxy-2(1H)-quinolone (MNXM4364; chebi:75926), C9H7NO2, charge 0, SMILES O=C1C=C(O)C2=CC=CC=C2N1
- CoA (MNXM727276; chebi:57287), C21H32N7O16P3S, charge -4, SMILES CC(C)(COP(=O)([O-])OP(=O)([O-])OC[C@H]1O[C@@H](N2C=NC3=C2N=CN=C3N)[C@H](O)[C@@H]1OP(=O)([O-])[O-])[C@@H](O)C(=O)NCCC(=O)NCCS

The same reaction in each source database:
- ModelSEED: H+ + Malonyl-CoA + Anthranilyl-CoA = 2 CoA + CO2 + 4-Hydroxy-2-quinolone

Names: 4-hydroxy-2(1H)-quinolone synthase; RXN-11850.c; anthraniloyl-CoA:malonyl-CoA C-anthraniloyltransferase (decarboxylating)

Source identifiers: ModelSEED rxn22190
MetaNetX MNXR176186
